Organism: Saccharomyces cerevisiae S288C
EC: 2.6.1.16
General function: Involved in metabolic process
Specific function: Involved in amino sugar synthesis (formation of chitin, supplies the amino sugars of asparagine-linked oligosaccharides of glycoproteins)

Metabolites
L-Glutamine; Glucosamine 6-phosphate; Fructose 6-phosphate; L-Glutamic acid; Beta-D-Fructose 6-phosphate

Gene Ontology
Component: cell part; intracellular part; cytoplasm
Function: catalytic activity; transferase activity; binding; carbohydrate binding; sugar binding; transferase activity, transferring nitrogenous groups; transaminase activity; glutamine-fructose-6-phosphate transaminase (isomerizing) activity
Process: metabolic process; primary metabolic process; carbohydrate metabolic process; carbohydrate biosynthetic process

References
PMID 2656689, PMID 8109175, PMID 8196765, PMID 14562106, PMID 15665377, PMID 17563356, PMID 18407956

Protein: Glucosamine--fructose-6-phosphate aminotransferase [isomerizing] (GFA1, YKL104C, UniProt P14742); also called GFAT, D-fructose-6-phosphate amidotransferase, Hexosephosphate aminotransferase